EC 1.1.5.2: glucose 1-dehydrogenase (PQQ, quinone) (BRENDA) (part 6 of 8)

Localisation (continued):
- soluble; Acinetobacter calcoaceticus [Matsushita 1989c, Heuberger 2000, Okuda 2004, Stredansky 2013, Scherbahn 2014, Duine 2016]
- soluble (enzyme s-GDH); Acinetobacter calcoaceticus [Laurinavicius 2003]
- soluble (isoyzme PQQGDH-B); Escherichia coli [Sode 2002]
- soluble (isozyme PQQGDH-B); Acinetobacter calcoaceticus [Igarashi 2004a, Tanaka 2005, Yoshida 2002, Igarashi 2004b]
- soluble (isozyme PQQGDH-B, water-soluble quinoprotein); Escherichia coli [Igarashi 2003]
- soluble (water-soluble enzyme PQQGDH); Escherichia coli [Yoshida 2003]

Source tissue:
- effects of different carbon sources and glucose concentrations on the cell growth and sPQQGDH production, overview; Acinetobacter calcoaceticus [Yu 2012]
- bacteroid; Sinorhizobium meliloti [Bernardelli 2001]

Post-translational modification:
- glycoprotein (secreted recombinant isozyme PQQGDH-B expressed in Pichia pastoris); Acinetobacter calcoaceticus [Yoshida 2002]

Variants:
- co-expression of peptide ligands in a random phage diplay modifies the substrate specificity of the enzyme towards mono- and disaccharides, overview; Escherichia coli [Yoshida 2003]
- complementation of the rig-10 mutant, DELTAcrp gdhS, glucose insensitivity phenotype using the wild-type Serratia marcescens gdhS gene or the Escherichia coli gcd gene expressed from a medium-copy-number plasmid; Serratia marcescens [Fender 2012]
- construction of DELTAgcd and DELTApqq mutants. qqqABCDEF is cloned in vivo and integrated into the chromosomes of Pantoea ananatis and Escherichia coli according to the Dual In/Out strategy. Introduction of a second copy of pqqABCDEF to Pantoea ananatis strain SC17(0) doubles the accumulation of PQQ. Integration of the operon into Escherichia coli strain MG1655DptsGDmanXY restores the growth of bacteria on glucose, overview; Pantoea ananatis [Andreeva 2011]
- construction of a gene consisting of two identical subunits linked together by a DNA segment coding linker peptide region and production of a linked-dimeric enzyme, the linked-dimeric enzyme shows higher thermal stability than native dimeric enzyme; Escherichia coli [Sode 1999]
- engineering PQQ glucose dehydrogenase with improved substrate specificity; Acinetobacter calcoaceticus [Igarashi 2004a]
- improved EDTA tolerance, thermal stability and substrate specificity of chimeric proteins; Escherichia coli, Acinetobacter calcoaceticus [Yoshida 1999]
- studies on mGDH mutants with substitutions for amino acid residues around pyrroloquinoline quinone show that Asp-466 and Lys-493, which are crucial for catalytic activity, interact with bound ubiquinone. It is proposed that the bound ubiquinone is involved in the catalytic reaction in addition to the intramolecular electron transfer in mGDH; Escherichia coli [Mustafa 2008b]
- the recombinant cytochrome c-fusion protein shows a highly increased sensitivity when immobilized to the electrode as D-glucose sensor compared to the wild-type enzyme, overview; Acinetobacter calcoaceticus [Okuda 2004]
- A71P/N454S (mutant, relative activity vs wild type, substrate glucose 0.95, substrate maltose 0.75); Acinetobacter calcoaceticus [Hamamatsu 2006]
- A98G/K126R/L445I/N454S (mutant, relative activity vs wild type, substrate glucose 1.00, substrate maltose 0.78); Acinetobacter calcoaceticus [Hamamatsu 2006]
- D167A (site-directed mutagenesis, substrate binding residue mutation, reduced activity compared to the wild-type enzyme); Acinetobacter calcoaceticus [Igarashi 2004a]
- D167C (site-directed mutagenesis, substrate binding residue mutation, reduced activity compared to the wild-type enzyme); Acinetobacter calcoaceticus [Igarashi 2004a]
- D167E (site-directed mutagenesis, substrate binding residue mutation, slightly reduced activity compared to the wild-type enzyme); Acinetobacter calcoaceticus [Igarashi 2004a]
- D167E/N452T (site-directed mutagenesis, reduced activity compared to the wild-type enzyme); Acinetobacter calcoaceticus [Igarashi 2004a]
- D167G (site-directed mutagenesis, substrate binding residue mutation, reduced activity compared to the wild-type enzyme); Acinetobacter calcoaceticus [Igarashi 2004a]
- D167H (site-directed mutagenesis, substrate binding residue mutation, reduced activity compared to the wild-type enzyme); Acinetobacter calcoaceticus [Igarashi 2004a]
- D167K (site-directed mutagenesis, substrate binding residue mutation, reduced activity compared to the wild-type enzyme); Acinetobacter calcoaceticus [Igarashi 2004a]
- D167N (site-directed mutagenesis, substrate binding residue mutation, reduced activity compared to the wild-type enzyme); Acinetobacter calcoaceticus [Igarashi 2004a]
- D167Q (site-directed mutagenesis, substrate binding residue mutation, reduced activity compared to the wild-type enzyme); Acinetobacter calcoaceticus [Igarashi 2004a]
- D167R (site-directed mutagenesis, substrate binding residue mutation, reduced activity compared to the wild-type enzyme); Acinetobacter calcoaceticus [Igarashi 2004a]
- D167S (site-directed mutagenesis, substrate binding residue mutation, reduced activity compared to the wild-type enzyme); Acinetobacter calcoaceticus [Igarashi 2004a]
- D167V (site-directed mutagenesis, substrate binding residue mutation, reduced activity compared to the wild-type enzyme); Acinetobacter calcoaceticus [Igarashi 2004a]
- D167W (site-directed mutagenesis, substrate binding residue mutation, reduced activity compared to the wild-type enzyme); Acinetobacter calcoaceticus [Igarashi 2004a]
- D167Y (site-directed mutagenesis, substrate binding residue mutation, reduced activity compared to the wild-type enzyme); Acinetobacter calcoaceticus [Igarashi 2004a]
- D204A (no GDH activity); Escherichia coli [Sashidhar 2010]
- D276E (drastic decrease in EDTA tolerance); Acinetobacter calcoaceticus [Igarashi 1999]
- D354N (mutant retains a conformation almost unaltered compared to the wild type mGDH and strongly reduced activity); Escherichia coli [Mustafa 2008a]
- D354N (site-directed mutagenesis, 9% of wild-type activity, mutant enzyme can be reconstituted with PQQ and Ca2+, Sr2+, or Ba2+, but not with Mg2+, which functions as a competitive inhibitor, in contrary to the wild-type enzyme); Escherichia coli [James 2003]
- D354N/N355D (site-directed mutagenesis, 10% of wild-type activity, mutant enzyme can be reconstituted with PQQ and Ca2+, Sr2+, or Ba2+, but not with Mg2+, which functions as a competitive inhibitor, in contrary to the wild-type enzyme); Escherichia coli [James 2003]
- D448N (site-directed mutagenesis, mutation in the active site loop 6BC region, mutant shows altered substrate specificity, but unaltered catalytic efficiency with D-glucose, compared to the wild-type isozyme PQQGDH-B); Escherichia coli [Sode 2002]
- D456N (site-directed mutagenesis, mutation in the active site loop 6BC region, mutant shows altered substrate specificity, but unaltered catalytic efficiency with D-glucose, compared to the wild-type isozyme PQQGDH-B); Escherichia coli [Sode 2002]
- D457N (site-directed mutagenesis, mutation in the active site loop 6BC region, mutant shows altered substrate specificity, but unaltered catalytic efficiency with D-glucose, compared to the wild-type isozyme PQQGDH-B); Escherichia coli [Sode 2002]
- D466E (mutant shows no significant difference in molecular structure from that of the wild type mGDH but has remarkably reduced content of bound ubiquinone and less than 0.04% activity compared to the wild type enzyme); Escherichia coli [Mustafa 2008a]
- D466E (very low glucose oxidase activity without influence on the affinity for pyrroloquinoline quinone, very low activity with ubiquinone Q2 compared with the wild-type enzyme); Escherichia coli [Elias 2000]
- D466N (mutant shows no significant difference in molecular structure from that of the wild type mGDH but has remarkably reduced content of bound ubiquinone and less than 0.04% activity compared to the wild type enzyme); Escherichia coli [Mustafa 2008a]
- D466N (very low glucose oxidase activity without influence on the affinity for pyrroloquinoline quinone); Escherichia coli [Elias 2000]
- D730A (low glucose oxidase activity without influence on the affinity for pyrroloquinoline quinone, Mg2+ or substrate); Escherichia coli [Yamada 1998]
- D730N (low glucose oxidase activity without influence on the affinity for pyrroloquinoline quinone, Mg2+ or substrate); Escherichia coli [Yamada 1998]
- D730R (reduced affnity for pyrroloquinoline quinone); Escherichia coli [Yamada 1998]
- E217A (no GDH activity); Escherichia coli [Sashidhar 2010]
- E217L (no GDH activity); Escherichia coli [Sashidhar 2010]
- E217Q (the mutant retains its function similar to that of wild type GDH); Escherichia coli [Sashidhar 2010]
- E277A (decreased Km value for glucose and altered substrate specificity, thermal stability is less than 20% of that of the wild-type enzyme); Acinetobacter calcoaceticus [Igarashi 1999]
- E277D (decreased Km value for glucose and altered substrate specificity, thermal stability is less than 20% of that of the wild-type enzyme); Acinetobacter calcoaceticus [Igarashi 1999]
- E277G (drastic decrease in EDTA tolerance); Acinetobacter calcoaceticus [Igarashi 1999]
- E277H (decreased Km values for glucose and altered substrate specificity, thermal stability is less than 20% of that of the wild-type enzyme); Acinetobacter calcoaceticus [Igarashi 1999]
- E277K (decreased Km value for glucose and altered substrate specificity, significantly increased catalytic efficiency compared with the wild-type enzyme); Acinetobacter calcoaceticus [Igarashi 1999]
- E277N (decreased Km values for glucose and altered substrate specificity, thermal stability is less than 20% of that of the wild-type enzyme); Acinetobacter calcoaceticus [Igarashi 1999]
- E277Q (decreased Km values for glucose and altered substrate specificity, thermal stability is less than 20% of that of the wild-type enzyme); Acinetobacter calcoaceticus [Igarashi 1999]
- E277V (decreased Km values for glucose and altered substrate specificity, thermal stability is less than 20% of that of the wild-type enzyme); Acinetobacter calcoaceticus [Igarashi 1999]
- E591K (no GDH activity); Escherichia coli [Sashidhar 2010]
- E591L (no GDH activity); Escherichia coli [Sashidhar 2010]
- E591Q (no GDH activity); Escherichia coli [Sashidhar 2010]
- E742G/P757L (slightly higher Km value for Mg2+); Escherichia coli [Yamada 1998]
- G100R (mutant, relative activity vs wild type, substrate glucose 0.35, substrate maltose 0.26); Acinetobacter calcoaceticus [Hamamatsu 2006]
- G100W/G320E/M367P/A376T (mutant, relative activity vs wild type, substrate glucose 0.55, substrate maltose 0.20); Acinetobacter calcoaceticus [Hamamatsu 2006]
- G320D/M367P/A376T (mutant, relative activity vs wild type, substrate glucose 0.51, substrate maltose 0.16); Acinetobacter calcoaceticus [Hamamatsu 2006]
- G320D/M367P/A376T (mutant, relative activity vs wild type, substrate glucose 0.69, substrate maltose 0.24); Acinetobacter calcoaceticus [Hamamatsu 2006]
- G320E (mutant, relative activity vs wild type, substrate glucose 0.92, substrate maltose 0.70); Acinetobacter calcoaceticus [Hamamatsu 2006]
- G320E/M367P/A376T (mutant, relative activity vs wild type, substrate glucose 0.69, substrate maltose 0.25); Acinetobacter calcoaceticus [Hamamatsu 2006]
- G320F/M367P/A376T (mutant, relative activity vs wild type, substrate glucose 0.48, substrate maltose 0.17); Acinetobacter calcoaceticus [Hamamatsu 2006]
- G320Y/M367P/A376T (mutant, relative activity vs wild type, substrate glucose 0.49, substrate maltose 0.16); Acinetobacter calcoaceticus [Hamamatsu 2006]
- G689D (significantly increased Km for pyrroloquinoline quinone, slightly higher Km value for Mg2+); Escherichia coli [Yamada 1998]
- G776A (the mutant retains its function similar to that of wild type GDH); Escherichia coli [Sashidhar 2010]
- G776D (no GDH activity); Escherichia coli [Sashidhar 2010]
- G776K (no GDH activity); Escherichia coli [Sashidhar 2010]
- G776L (no GDH activity); Escherichia coli [Sashidhar 2010]
- H168C (site-directed mutagenesis, catalytic residue mutation, highly reduced activity compared to the wild-type enzyme); Acinetobacter calcoaceticus [Igarashi 2004a]
- H168Q (site-directed mutagenesis, catalytic residue mutation, nearly inactive mutant); Acinetobacter calcoaceticus [Igarashi 2004a]
- H168Q (site-directed mutagenesis, inactive mutant, a heterodimeric chimeric enzyme consisiting of 1 wild-type subunit and 1 mutant subunit shows decreased activity and a substrate specificity similar to the wild-type enzyme); Acinetobacter calcoaceticus [Igarashi 2004b]
- H262A (reduced affinity both for glucose, 11fold, and pyrroloquinoline quinone, 8fold, without significant effect on glucose oxidase activity); Escherichia coli [Elias 2000]
- H262Y (greatly diminished catalytic efficiency for all substrates, rate of electron transfer to oxygen is unaffected, 230fold increased Km value for glucose); Escherichia coli [Cozier 1999]
- H775A (pronounced reduction of affinity for the prosthetic group pyrroloquinoline quinone); Escherichia coli [Yamada 1998]
- H775R (pronounced reduction of affinity for the prosthetic group pyrroloquinoline quinone, 230fold higher Km than wild-type enzyme); Escherichia coli [Yamada 1998]
- K166E (site-directed mutagenesis, substrate binding residue mutation, altered substrate specificty compared to the wild-type enzyme); Acinetobacter calcoaceticus [Igarashi 2004a]
- K166G (site-directed mutagenesis, substrate binding residue mutation, altered substrate specificty compared to the wild-type enzyme); Acinetobacter calcoaceticus [Igarashi 2004a]
- K166I (site-directed mutagenesis, substrate binding residue mutation, altered substrate specificty compared to the wild-type enzyme); Acinetobacter calcoaceticus [Igarashi 2004a]
- K3E/E278G/G392C (mutant, relative activity vs wild type, substrate glucose 0.92, substrate maltose 0.53); Acinetobacter calcoaceticus [Hamamatsu 2006]
- K493A (mutant shows no significant difference in molecular structure from that of the wild type mGDH but has remarkably reduced content of bound ubiquinone and less than 0.04% activity compared to the wild type enzyme); Escherichia coli [Mustafa 2008a]
- K493A (very low glucose oxidase activity, without influence on the affinity for pyrroloquinoline quinone, very low activity with ubiquinone Q2 compared with the wild-type enzyme, very low activity of both phenazine methosulfate reductase and glucose oxidase in the membrane fractions compared with the wild type); Escherichia coli [Elias 2000]
- K493R (mutant retains a conformation almost unaltered compared to the wild type mGDH, the rate of ubiquinone to pyrroloquinoline electron transfer is about 4fold slower than that of the wild type enzyme, shows less than 0.04% activity compared to the wild type enzyme); Escherichia coli [Mustafa 2008a]
- K493R (pronounced reduction of affinity for pyrroloquinoline quinone, very low activity of both phenazine methosulfate reductase and glucose oxidase in the membrane fractions compared with the wild type); Escherichia coli [Elias 2000]
- L194F/A376T (mutant, relative activity vs wild type, substrate glucose 0.39, substrate maltose 0.075); Acinetobacter calcoaceticus [Hamamatsu 2006]
- L194F/G320E/M367P (mutant, relative activity vs wild type, substrate glucose 0.38, substrate maltose 0.14); Acinetobacter calcoaceticus [Hamamatsu 2006]
- L194F/G320E/M367P/A376T (mutant, relative activity vs wild type, substrate glucose 0.36, substrate maltose 0.051); Acinetobacter calcoaceticus [Hamamatsu 2006]
- L194F/G320F (mutant, relative activity vs wild type, substrate glucose 0.38, substrate maltose 0.060); Acinetobacter calcoaceticus [Hamamatsu 2006]
- L194Q (mutant, relative activity vs wild type, substrate glucose 0.22, substrate maltose 0.15); Acinetobacter calcoaceticus [Hamamatsu 2006]
- L712R (no GDH activity); Escherichia coli [Sashidhar 2010]
- L712W (no GDH activity); Escherichia coli [Sashidhar 2010]
- M367P/A376T (mutant, relative activity vs wild type, substrate glucose 0.65, substrate maltose 0.24); Acinetobacter calcoaceticus [Hamamatsu 2006]
- N275E (drastic decrease in EDTA tolerance); Acinetobacter calcoaceticus [Igarashi 1999]
- N340F/Y418F (site-directed mutagenesis, mutation of residues at the dimer interface, 2fold increased thermal stability at 55°C and unaltered catalytic efficiency compared to the wild-type enzyme); Acinetobacter calcoaceticus [Tanaka 2005]
- N340F/Y418I (site-directed mutagenesis, mutation of residues at the dimer interface, 2fold increased thermal stability at 55°C and unaltered catalytic efficiency compared to the wild-type enzyme); Acinetobacter calcoaceticus [Tanaka 2005]
- N355D (site-directed mutagenesis, 25% of wild-type activity, mutant enzyme can be reconstituted with PQQ and Ca2+, Sr2+, or Ba2+, but not with Mg2+, which functions as a competitive inhibitor, in contrary to the wild-type enzyme); Escherichia coli [James 2003]
- N428C (site-directed mutagenesis, at relatively high concentrations of mediator and substrate, catalysis by the mutant type may be more efficient than with the wild-type); Acinetobacter calcoaceticus [Durand 2011]
- N452D (site-directed mutagenesis, mutation in the active site loop 6BC region, mutant shows altered substrate specificity, but unaltered catalytic efficiency with D-glucose, compared to the wild-type isozyme PQQGDH-B); Escherichia coli [Sode 2002]
- N452H (site-directed mutagenesis, mutation in the active site loop 6BC region, mutant shows altered substrate specificity, but unaltered catalytic efficiency with D-glucose, compared to the wild-type isozyme PQQGDH-B); Escherichia coli [Sode 2002]
- N452I (site-directed mutagenesis, mutation in the active site loop 6BC region, mutant shows altered substrate specificity, but unaltered catalytic efficiency with D-glucose, compared to the wild-type isozyme PQQGDH-B); Escherichia coli [Sode 2002]
- N452K (site-directed mutagenesis, mutation in the active site loop 6BC region, mutant shows altered substrate specificity, but unaltered catalytic efficiency with D-glucose, compared to the wild-type isozyme PQQGDH-B); Escherichia coli [Sode 2002]
- N452T (site-directed mutagenesis, mutation in the active site loop 6BC region, mutant shows narrowed substrate specificity, but unaltered catalytic efficiency, thermal stability, and EDTA tolerance compared to the wild-type isozyme PQQGDH-B); Escherichia coli [Sode 2002]
- N452T (site-directed mutagenesis, reduced activity compared to the wild-type enzyme); Acinetobacter calcoaceticus [Igarashi 2004a]
- N454S (mutant, relative activity vs wild type, substrate glucose 0.87, substrate maltose 0.69); Acinetobacter calcoaceticus [Hamamatsu 2006]
- N462D (site-directed mutagenesis, mutation in the active site loop 6BC region, mutant shows altered substrate specificity, but unaltered catalytic efficiency with D-glucose, compared to the wild-type isozyme PQQGDH-B); Escherichia coli [Sode 2002]
- N462H (site-directed mutagenesis, mutation in the active site loop 6BC region, mutant shows altered substrate specificity, but unaltered catalytic efficiency with D-glucose, compared to the wild-type isozyme PQQGDH-B); Escherichia coli [Sode 2002]
- N462K (site-directed mutagenesis, mutation in the active site loop 6BC region, mutant shows altered substrate specificity, but unaltered catalytic efficiency with D-glucose, compared to the wild-type isozyme PQQGDH-B); Escherichia coli [Sode 2002]
- N462Y (site-directed mutagenesis, mutation in the active site loop 6BC region, mutant shows altered substrate specificity, but unaltered catalytic efficiency with D-glucose, compared to the wild-type isozyme PQQGDH-B); Escherichia coli [Sode 2002]
- Q126E (the mutant shows 25.6% relative activity on maltose); Sorangium cellulosum [Hofer 2011]
- Q126R (the mutant shows 11.4% relative activity on maltose); Sorangium cellulosum [Hofer 2011]
- Q126S (the mutant shows 12.4% relative activity on maltose); Sorangium cellulosum [Hofer 2011]
- Q169E (site-directed mutagenesis, substrate binding residue mutation, altered substrate specificty compared to the wild-type enzyme); Acinetobacter calcoaceticus [Igarashi 2004a]
- Q169K (site-directed mutagenesis, substrate binding residue mutation, altered substrate specificty compared to the wild-type enzyme); Acinetobacter calcoaceticus [Igarashi 2004a]
- Q193H (mutant, relative activity vs wild type, substrate glucose 0.41, substrate maltose 0.23); Acinetobacter calcoaceticus [Hamamatsu 2006]
- Q193S/G320E (mutant, relative activity vs wild type, substrate glucose 0.56, substrate maltose 0.19); Acinetobacter calcoaceticus [Hamamatsu 2006]
- Q209R/N240R/T389R (site-directed mutagenesis, increased thermal stability compared to the wild-type enzyme); Acinetobacter calcoaceticus [Koh 2003]
- Q219E/F220E (the mutant shows 5.2% relative activity on maltose); Sorangium cellulosum [Hofer 2011]
- Q219K/F220C (the mutant shows 20% relative activity on maltose); Sorangium cellulosum [Hofer 2011]
- Q219K/F220K (the mutant shows 29.3% relative activity on maltose); Sorangium cellulosum [Hofer 2011]
- Q219N/F220K (the mutant shows 11.7% relative activity on maltose); Sorangium cellulosum [Hofer 2011]
- R201A (no GDH activity); Escherichia coli [Sashidhar 2010]
- R266E (no GDH activity); Escherichia coli [Sashidhar 2010]
- R266Q (no GDH activity); Escherichia coli [Sashidhar 2010]
- S145C (site-directed mutagenesis, introduction of a Cys residue in each monomer of the enzyme leads to formation of an intersubunit disulfide bridge at the dimer interface resulting in 30fold increased thermal stability at 55°C compared to the wild-type enzyme); Escherichia coli [Igarashi 2003]
- S231C (increase in thermal stability); Acinetobacter calcoaceticus [Sode 2000]
- S231D (increase in thermal stability); Acinetobacter calcoaceticus [Sode 2000]
- S231H (increase in thermal stability); Acinetobacter calcoaceticus [Sode 2000]
- S231K (more than 8fold increase in its half-life during the thermal inactivation at 55 C compared with the wild-type enzyme, retains catalytic activity similar to the wild-type enzyme); Acinetobacter calcoaceticus [Sode 2000]
- S231L (increase in thermal stability); Acinetobacter calcoaceticus [Sode 2000]
- S231M (increase in thermal stability); Acinetobacter calcoaceticus [Sode 2000]
- S231N (increase in thermal stability); Acinetobacter calcoaceticus [Sode 2000]
- S357L (significantly increased Km for pyrroloquinoline quinone, slightly higher Km value for Mg2+); Escherichia coli [Yamada 1998]
- T348G (mutant crystallized by microseeding, data set is collected at 2.36 A resolution); Acinetobacter calcoaceticus [Sanchez-Weatherby 2006]
- T348G/N428P (mutant crystallized by microseeding, data set is collected at 2.15 A resolution); Acinetobacter calcoaceticus [Sanchez-Weatherby 2006]
- T416V/T417V (site-directed mutagenesis, mutation of resides of the hydrophobic region, 2fold increased thermal stability at 55°C and unaltered catalytic efficiency compared to the wild-type enzyme); Acinetobacter calcoaceticus [Tanaka 2005]
- V157I/M367V/T463S (mutant, relative activity vs wild type, substrate glucose 1.00, substrate maltose 0.78); Acinetobacter calcoaceticus [Hamamatsu 2006]
- V91A/W372R (mutant, relative activity vs wild type, substrate glucose 0.44, substrate maltose 0.22); Acinetobacter calcoaceticus [Hamamatsu 2006]
- W404A (pronounced reduction of affinity for pyrroloquinoline quinone, very low glucose oxidase activity and phenazine methosulfate reductase activity compared with wild-type enzyme); Escherichia coli [Elias 2000]
- W404F (pronounced reduction of affinity for pyrroloquinoline quinone, very weak activity of phenazine methosulfate reductase but still retains glucose oxidase activity equivalent to that of the wild-type); Escherichia coli [Elias 2000]
- Y156A (impaired activities and affinities for all substrates and completely loses the activity for alcohols. The catalytic efficiency of the Y156A mutant is lower than that of the Y156K mutant for most substrates); Thermus thermophilus [Kim 2016]
- Y156K (impaired activities and affinities for all substrates and completely loses the activity for alcohols. The catalytic efficiency of the Y156A mutant is lower than that of the Y156K mutant for most substrates); Thermus thermophilus [Kim 2016]
- Y171G/E245D/M341V/T348G/N428P (mutant crystallized by microseeding, data set is collected at 2.20 A resolution); Acinetobacter calcoaceticus [Sanchez-Weatherby 2006]
- Y248F/N342D/A376T/A418V (mutant, relative activity vs wild type, substrate glucose 0.74, substrate maltose 0.43); Acinetobacter calcoaceticus [Hamamatsu 2006]
- Y302H (mutant, relative activity vs wild type, substrate glucose 0.47, substrate maltose 0.35); Acinetobacter calcoaceticus [Hamamatsu 2006]

References:
[Matsushita 1989c] Matsushita, K.; Shinagawa, E.; Adachi, O.; Ameyama, M. Quinoprotein D-glucose dehydrogenase in Acinetobacetr calcoaceticus LMD 79.41: purification and characterization of the membrane-bound enzyme distinct from the soluble enzyme (1989), Antonie van Leeuwenhoek, 56, 63-72.
[Yoshida 1999] Yoshida, H.; Kojima, K.; Witarto, A.B.; Sode, K. Engineering a chimeric pyrroloquinoline quinone glucose dehydrogenase: improvement of EDTA tolerance, thermal stability and substrate specificity (1999), Protein Eng., 12, 63-70.
[Bernardelli 2001] Bernardelli, C.E.; Luna, M.F.; Galar, M.L.; Boiardi, J.L. Periplasmic PQQ-dependent glucose oxidation in free-living and symbiotic rhizobia (2001), Curr. Microbiol., 42, 310-315.
[Elias 2000] Elias, M.D.; Tanaka, M.; Izu, H.; Matsushita, K.; Adachi, O.; Yamada, M. Functions of amino acid residues in the active site of Escherichia coli pyrroloquinoline quinone-containing quinoprotein glucose dehydrogenase (2000), J. Biol. Chem., 275, 7321-7326.
[Yamada 1998] Yamada, M.; Inbe, H.; Tanaka, M.; Sumi, K.; Matsushita, K.; Adachi, O. Mutant isolation of the Escherichia coli quinoprotein glucose dehydrogenase and analysis of crucial residues Asp-730 and His-775 for its function (1998), J. Biol. Chem., 273, 22021-22027.
[Sode 1999] Sode, K.; Shirahane, M.; Yoshida, H. Construction and characterization of a linked-dimeric pyrroloquinoline quinone glucose dehydrogenase (1999), Biotechnol. Lett., 21, 707-710.
[Cozier 1999] Cozier, G.E.; Salleh, R.A.; Anthony, C. Characterization of the membrane quinoprotein glucose dehydrogenase from Escherichia coli and characterization of a site-directed mutant in which histidine-262 has been changed to tyrosine (1999), Biochem. J., 340, 639-647.
[Heuberger 2000] Heuberger, E.H.M.L.; Poolman, B. A spectroscopic assay for the analysis of carbohydrate transport reactions (2000), Eur. J. Biochem., 267, 228-234.
[Igarashi 1999] Igarashi, S.; Ohtera, T.; Yoshida, H.; Witarto, A.B.; Sode, K. Construction and characterization of mutant water-soluble PQQ glucose dehydrogenases with altered K(m) values--site-directed mutagenesis studies on the putative active site (1999), Biochem. Biophys. Res. Commun., 264, 820-824.
[Sode 2000] Sode, K.; Ootera, T.; Shirahane, M.; Witarto, A.B.; Igarashi, S.; Yoshida, H. Increasing the thermal stability of the water-soluble pyrroloquinoline quinone glucose dehydrogenase by single amino acid replacement (2000), Enzyme Microb. Technol., 26, 491-496.
[Sode 2002] Sode, K.; Igarashi, S.; Morimoto, A.; Yoshida, H. Construction of engineered water-soluble PQQ glucose dehydrogenase with improved substrate specificity (2002), Biocatal. Biotransform., 20, 405-412.
[Okuda 2004] Okuda, J.; Sode, K. PQQ glucose dehydrogenase with novel electron transfer ability (2004), Biochem. Biophys. Res. Commun., 314, 793-797.
[James 2003] James, P.L.; Anthony, C. The metal ion in the active site of the membrane glucose dehydrogenase of Escherichia coli (2003), Biochim. Biophys. Acta, 1647, 200-205.
[Laurinavicius 2003] Laurinavicius, V.; Razumiene, J.; Kurtinaitiene, B.; Gureviciene, V.; Marcinkeviciene, L.; Bachmatova, I. Comparative characterization of soluble and membrane-bound PQQ-glucose dehydrogenases (2003), Biologia (Bratisl. ), 2, 31-34.
[Igarashi 2004a] Igarashi, S.; Hirokawa, T.; Sode, K. Engineering PQQ glucose dehydrogenase with improved substrate specificity. Site-directed mutagenesis studies on the active center of PQQ glucose dehydrogenase (2004), Biomol. Eng., 21, 81-89.
[Koh 2003] Koh, H.; Igarashi, S.; Sode, K. Surface charge engineering of PQQ glucose dehydrogenase for downstream processing (2003), Biotechnol. Lett., 25, 1695-1701.
[Yoshida 2003] Yoshida, H.; Yagi, Y.; Ikebukuro, K.; Sode, K. Improved substrate specificity of water-soluble pyrroloquinoline quinone glucose dehydrogenase by a peptide ligand (2003), Biotechnol. Lett., 25, 301-305.
[Tanaka 2005] Tanaka, S.; Igarashi, S.; Ferri, S.; Sode, K. Increasing stability of water-soluble PQQ glucose dehydrogenase by increasing hydrophobic interaction at dimeric interface (2005), BMC Biochem., 6, 1.
[Yoshida 2002] Yoshida, H.; Araki, N.; Tomisaka, A.; Sode, K. Secretion of water soluble pyrroloquinoline quinone glucose dehydrogenase by recombinant Pichia pastoris (2002), Enzyme Microb. Technol., 30, 312-318.
[Igarashi 2004b] Igarashi, S.; Sode, K. Construction and characterization of heterodimeric soluble quinoprotein glucose dehydrogenase (2004), J. Biochem. Biophys. Methods, 61, 331-338.
[Igarashi 2003] Igarashi, S.; Sode, K. Stabilization of quaternary structure of water-soluble quinoprotein glucose dehydrogenase (2003), Mol. Biotechnol., 24, 97-104.
[Sanchez-Weatherby 2006] Sanchez-Weatherby, J.; Southall, S.; Oubrie, A. Crystallization of quinoprotein glucose dehydrogenase variants and homologues by microseeding (2006), Acta Crystallogr. Sect. F, 62, 518-521.
[Hamamatsu 2006] Hamamatsu, N.; Suzumura, A.; Nomiya, Y.; Sato, M.; Aita, T.; Nakajima, M.; Husimi, Y.; Shibanaka, Y. Modified substrate specificity of pyrroloquinoline quinone glucose dehydrogenase by biased mutation assembling with optimized amino acid substitution (2006), Appl. Microbiol. Biotechnol., 73, 607-617.
[Mustafa 2008a] Mustafa, G.; Ishikawa, Y.; Kobayashi, K.; Migita, C.T.; Elias, M.; Nakamura, S.; Tagawa, S.; Yamada, M. Amino acid residues interacting both with the bound quinone and coenzyme, pyrroloquinoline quinone, in Escherichia coli membrane-bound glucose dehydrogenase (2008), J. Biol. Chem., 283, 22215-22221.
[Mustafa 2008b] Mustafa, G.; Ishikawa, Y.; Kobayashi, K.; Migita, C.T.; Tagawa, S.; Yamada, M. Function of a bound ubiquinone in Escherichia coli quinoprotein glucose dehydrogenase (2008), Biofactors, 32, 23-29.
[Sashidhar 2010] Sashidhar, B.; Inampudi, K.K.; Guruprasad, L.; Kondreddy, A.; Gopinath, K.; Podile, A.R. Highly conserved Asp-204 and Gly-776 are important for activity of the quinoprotein glucose dehydrogenase of Escherichia coli and for mineral phosphate solubilization (2010), J. Mol. Microbiol. Biotechnol., 18, 109-119.
[Hofer 2011] Hofer, M.; Boensch, K.; Greiner-Stoeffele, T.; Ballschmiter, M. Characterization and engineering of a novel pyrroloquinoline quinone dependent glucose dehydrogenase from Sorangium cellulosum So ce56 (2011), Mol. Biotechnol., 47, 253-261.
[Fender 2012] Fender, J.E.; Bender, C.M.; Stella, N.A.; Lahr, R.M.; Kalivoda, E.J.; Shanks, R.M. Serratia marcescens quinoprotein glucose dehydrogenase activity mediates medium acidification and inhibition of prodigiosin production by glucose (2012), Appl. Environ. Microbiol., 78, 6225-6235.
[Yu 2012] Yu, Y.; Wei, P.; Zhu, X.; Huang, L.; Cai, J.; Xu, Z. High-level production of soluble pyrroloquinoline quinone-dependent glucose dehydrogenase in Escherichia coli (2012), Eng. Life Sci., 12, 574-582.
[Andreeva 2011] Andreeva, I.G.; Golubeva, L.I.; Kuvaeva, T.M.; Gak, E.R.; Katashkina, J.I.; Mashko, S.V. Identification of Pantoea ananatis gene encoding membrane pyrroloquinoline quinone (PQQ)-dependent glucose dehydrogenase and pqqABCDEF operon essential for PQQ biosynthesis (2011), FEMS Microbiol. Lett., 318, 55-60.
[Durand 2011] Durand, F.; Limoges, B.; Mano, N.; Mavre, F.; Miranda-Castro, R.; Saveant, J.M. Effect of substrate inhibition and cooperativity on the electrochemical responses of glucose dehydrogenase. Kinetic characterization of wild and mutant types (2011), J. Am. Chem. Soc., 133, 12801-12809.
[Stredansky 2013] Stredansky, M.; Monosik, R.; Mastihuba, V.; Sturdik, E. Monitoring of PQQ-dependent glucose dehydrogenase substrate specificity for its potential use in biocatalysis and bioanalysis (2013), Appl. Biochem. Biotechnol., 171, 1032-1041.
[Scherbahn 2014] Scherbahn, V.; Putze, M.T.; Dietzel, B.; Heinlein, T.; Schneider, J.J.; Lisdat, F. Biofuel cells based on direct enzyme-electrode contacts using PQQ-dependent glucose dehydrogenase/bilirubin oxidase and modified carbon nanotube materials (2014), Biosens. Bioelectron., 61, 631-638.
[Duine 2016] Duine, J.A.; Strampraad, M.J.; Hagen, W.R.; de Vries, S. The cooperativity effect in the reaction of soluble quinoprotein (PQQ-containing) glucose dehydrogenase is not due to subunit interaction but to substrate-assisted catalysis (2016), FEBS J., 283, 3604-3612.
[Kim 2016] Kim, H.; Wang, J.; Lee, J.; Park, A.; Park, H.; Jeon, S. Biochemical and structural characterization of quinoprotein aldose sugar dehydrogenase from Thermus thermophilus HJ6 Mutational analysis of Tyr156 in the substrate-binding site (2016), Arch. Biochem. Biophys., 608, 20-26 .